Curated chemical-gene interactions, Comparative Toxicogenomics Database
Organism: Caenorhabditis elegans

Interactions in context:
- the compound inhibits the reaction [SDHB-1 gene mutant form results in increased susceptibility to Oxygen] (PMID 19233206)

Effects on cell and tissue processes:
- the compound inhibits the reaction [lead nitrate results in decreased neuron projection development], in Sensory Receptor Cells (PMID 22894110)
- the compound inhibits the reaction [lead nitrate results in decreased positive regulation of oxygen metabolic process], in Tissues (PMID 22894110)
- the compound inhibits the reaction [lead nitrate results in increased positive regulation of reactive oxygen species biosynthetic process], in Tissues (PMID 22894110)
- the compound inhibits the reaction [lead nitrate results in increased protein oxidation], in Tissues (PMID 22894110)
- the compound inhibits the reaction [lead nitrate results in increased response to stress], in Tissues (PMID 22894110)
- the compound inhibits the reaction [Dibutyl Phthalate affects taxis] (PMID 24349328)
- the compound inhibits the reaction [Diethylhexyl Phthalate affects taxis] (PMID 24349328)
- the compound inhibits the reaction [diisobutyl phthalate affects taxis] (PMID 24349328)
- the compound inhibits the reaction [Dibutyl Phthalate affects thermotaxis] (PMID 24349328)
- the compound inhibits the reaction [Diethylhexyl Phthalate affects thermotaxis] (PMID 24349328)
- the compound inhibits the reaction [diisobutyl phthalate affects thermotaxis] (PMID 24349328)
- the compound inhibits the reaction [lead nitrate results in decreased thermotaxis] (PMID 22894110)

Compound: Ascorbic Acid (MeSH D001205)
